Curated chemical-gene interactions, Comparative Toxicogenomics Database
Organism: Mustela putorius furo

The compound affects the activity of protein:
- TAC1 (PMID 7889271)

Compound: FK 888 (MeSH C078949)
